MNXR168388: [glutamine synthetase]-adenylyl-L-tyrosine phosphorylase

Reaction: [glutamine synthetase]-L-tyrosine (MNXM1090189) + ADP (MNXM40333) = [glutamine synthetase]-O(4)-(5'-adenylyl)-L-tyrosine (MNXM1090190) + phosphate (MNXM9)
Not balanced or not checked.
EC numbers: 2.7.7.89 ([glutamine synthetase]-adenylyl-L-tyrosine phosphorylase)

The same reaction in each source database:
- Rhea 43716: [glutamine synthetase]-O(4)-(5'-adenylyl)-L-tyrosine + phosphate = [glutamine synthetase]-L-tyrosine + ADP
